Regulon: AglR regulon
Organism: Rhizobium sp. NGR234
Source: RegPrecise 3
Regulator type: Transcription factor
Regulation mode: repressor
Size: 6 genes in 2 operons
Method: comparative genomics reconstruction; positions are relative to the first gene's start codon
Biological process: Alpha-glucosides utilization
Effector: Alpha-glucoside; Maltose; Trehalose; Sucrose
Regulator family: LacI
Regulator locus tag: NGR_c03090
Regulog: AglR - Rhizobiales

Regulated operons:
- aglE-aglF-aglG-aglA-aglK. Site: AACTCAAAGCGCTTTGAATA at -83 (score 6.5). Genes: aglE (NGR_c03100): Alpha-glucoside ABC transporter periplasmic sugar-binding protein; aglF (NGR_c03110): Alpha-glucoside ABC transporter permease protein; aglG (NGR_c03120): Alpha-glucoside ABC transporter permease protein; aglA (NGR_c03130): Alpha-glucosidase AglA; aglK (NGR_c03140): Alpha-glucoside transport ATP-binding protein AglK.
- aglR. Sites: TATTCAAAGCGCTTTGAGTT at -235 (score 6.5); TATCCAAAGCGCTTTGAGAG at -30 (score 6.2). Genes: aglR (NGR_c03090): Transcriptional regulator of alpha-glucoside utilization, LacI family.
